Reaction: 1,2-Diacyl-sn-glycerol(14:0/18:2(9Z,12Z)) + CDP-ethanolamine = Phosphatidylethanolamine(14:0/18:2(9Z,12Z)) + CMP
Not balanced or not checked.

The same reaction in each source database:
- BiGG: CMP C9H12N3O8P + H+ + Phosphatidylethanolamine(14:0/18:2(9Z,12Z)) = CDPethanolamine C11H19N4O11P2 + 1,2-Diacyl-sn-glycerol(14:0/18:2(9Z,12Z))

Names: CDP-ethanolamine: diacylglycerol ethanolamine phosphotransferase (14:0/18:2(9Z,12Z))

Source identifiers: BiGG ETHAPT_MYRS_LNA_c
MetaNetX MNXR156248
